Pathway figure: STAT3 signaling and its resurgence during epileptogenesis
Paper: Getting STAT-isfaction. Helen E. Scharfman, et al. Epilepsy Curr. 2025;25(5). PMC12271138, F1

Caption: STAT3 signaling and its resurgence during epileptogenesis. (A) A diagram of the JAK/STAT pathway is shown with Ezh2 as a prominent regulator. After binding of ligands such as cytokines and growth factors, the receptor for the ligand is phosphorylated by JAK, making the receptor a docking site for STAT3. JAKs phosphorylate STATs, leading to their dimerization and translocation to the nucleus where they act on target genes. Created in BioRender.7 . (B) A diagram of the mouse model of TLE used by the authors to study levels of STAT3. SE was induced and 1 day later STAT3 levels were high, followed by a decline by day 4. After 14 weeks they found STAT3 was elevated again, suggesting a resurgence. (1) One explanation of resurgence is that during epileptogenesis something occurs that triggers an elevation of STAT3 and that initiates the first seizure. Here STAT3 plays a pivotal role in the transition to spontaneous recurrent seizures. (2) Another explanation is that the first seizure during the phase of chronic epilepsy triggers an elevation of STAT3, which might recur every time there is a seizure. Here STAT3 is not necessarily critical but simply associated with the chronic phase of epilepsy
